Biomarker discovery for practice of precision medicine in hypopharyngeal cancer: a theranostic study on response prediction of the key therapeutic agents
Biomarker discovery for practice of precision medicine in hypopharyngeal cancer: a theranostic study on response prediction of the key therapeutic agents. Yumiko Kawata-Shimamura, et al. BMC Cancer. 2022;22:779. PMC9288037, F1

Ingenuity pathway analysis (IPA) using the knowledge database. Probable molecular networks including interrelations with syntaxin binding protein 4 (STXBP4) and canonical pathways of 10 highly correlative genes with cellular drug response were assessed by IPA, of which results were demonstrated for each target drug, docetaxel (TXT) (A), cis-platinum (CDDP) (B), and 5-fluorouracil (5-FU) (C)

Possible Homo sapiens genes, matched automatically to the figure's text: PCNA, RAB15, E2F1, PDE4D, CDK2, TUBB6, STXBP4, BUB1, AGR2, PARP1, ERBB2, TP63, TUBB4A, YWHAZ, TUBB4B, MYC, BCL2, FUS, TP53, TUBB3, EGFR, TUBA3D, DCAF11, MYBL2, PC, KLK11, NONO, BCL2L15, VIM, SELENOW, TERT, MMP2, LMNA, NINJ2, GJA1, PTEN, FABP4, RELA
